Alpha-ribazole biosynthesis in Bradyrhizobium sp. (strain ORS 278)

Class: Nucleoside biosynthesis

Sub-pathway: alpha-ribazole from 5,6-dimethylbenzimidazole
Step 1 of 2: Nicotinate-nucleotide--dimethylbenzimidazole phosphoribosyltransferase, gene cobT (BRADO4918), UniProt A4YXK4, EC 2.4.2.21
  5,6-dimethylbenzimidazole + nicotinate beta-D-ribonucleotide = alpha-ribazole 5'-phosphate + nicotinate + H(+) [RHEA:11196]
  Evidence for the pathway: by sequence model
